Ccnb2 (MGI:MGI:88311)
GO-CAM causal activity model. Organism: Mus musculus.

Annotated activities:
- Ccnb2 acts causally upstream of or within in utero embryonic development [PMID 9539739]
- Ccnb2 acts causally upstream of or within regulation of growth [PMID 9539739]
- Ccnb2 acts causally upstream of or within thymus development [PMID 9539739]
- Ccnb2 acts causally upstream of or within T cell homeostasis [PMID 9539739]
Other statements:
- Ccnb2 (located in membrane) [PMID 9539739]